A drug group

## Class
Neuropsychiatric agent
DG03199  Antiepileptic agent
DG02031  Hydantoin antiepileptic
Metabolizing enzyme substrate
DG01642  CYP2C9 substrate
DG01639  CYP2C19 substrate
Metabolizing enzyme inducer
DG02891  CYP2B6 inducer
DG02853  CYP3A/CYP3A4 inducer
DG01635  CYP3A4 inducer
Transporter inducer
DG01893  ABCB1 inducer

This drug group is Fosphenytoin.
KEGG drug group DG00847

## Members
D07993  Fosphenytoin (INN)
D02096  Fosphenytoin sodium (USP)  <US>
D07595  Fosphenytoin sodium hydrate (JAN)  <JP>

## Comment
ATC code: N03AB05
